MNXR176724: RXN-1725.c

Reaction: 1-(9Z-octadecenoyl)-2-hexadecanoyl-sn-glycero-3-phospho-(1'-sn-glycerol) (MNXM73875) = 1-oleoyl-2-(3E)-hexadecenoyl-phosphatidylglycerol (MNXM9561)
Not balanced or not checked.
EC numbers: 1.14.99.-

The same reaction in each source database:
- ModelSEED rxn23722 (RXN-1725.c): 1-18:1-2-16:0-phosphatidylglycerol = 2 H+ + 1-(9Z-octadecenoyl)-2-(3E-hexadecenoyl)-sn-glycero-3-phospho-(1'-sn-glycerol)
- ModelSEED rxn23723 (RXN-1725.d): 1-18:1-2-16:0-phosphatidylglycerol = 2 H+ + 1-(9Z-octadecenoyl)-2-(3E-hexadecenoyl)-sn-glycero-3-phospho-(1'-sn-glycerol)
